# CRISPR-associated protein Csa1
KEGG ortholog K19085
Symbol: csa1
